Reaction: TRIBOA (MNXM1107756) + CO2 (MNXM13) + succinate (MNXM25) = DIBOA (MNXM1108040) + 2-oxoglutarate (MNXM1368744) + O2 (MNXM735438)
Mass and charge balanced.
Compounds:
- TRIBOA (MNXM1107756; chebi:63746), C8H7NO5, charge 0, SMILES O=C1C(O)OC2=C(C=CC(O)=C2)N1O
- CO2 (MNXM13; chebi:16526), CO2, charge 0, SMILES O=C=O
- succinate (MNXM25; chebi:30031), C4H4O4, charge -2, SMILES O=C([O-])CCC(=O)[O-]
- DIBOA (MNXM1108040; chebi:63558), C8H7NO4, charge 0, SMILES O=C1C(O)OC2=C(C=CC=C2)N1O
- 2-oxoglutarate (MNXM1368744; chebi:16810), C5H4O5, charge -2, SMILES O=C([O-])CCC(=O)C(=O)[O-]
- O2 (MNXM735438; chebi:15379), O2, charge 0, SMILES O=O

The same reaction in each source database:
- ModelSEED: O2 + 2-Oxoglutarate + DIBOA = CO2 + Succinate + TRIBOA

Names: RXN-6685; reac_875

Source identifiers: ModelSEED rxn30879
MetaNetX MNXR179482
